Choline orotate
KEGG drug D07692
Also called: Hepato-Fardi (TN)

## Properties
  Formula: C5H3N2O4. C5H14NO
  Exact mass: 259.1168
  Mol weight: 259.26

## Efficacy
  Choleretic

## Classification
  Classification of Japanese OTC drugs > Nourishing tonics and health supplements > 43 Vitamin containing supplements
  Risk category of Japanese OTC drugs > Third-class OTC drugs > Inorganic and organic chemicals > Choline orotate

## Cross-references
  CAS: 24381-49-5
  PubChem: 51091992
  ChEBI: 191245
  LigandBox: D07692
  NIKKAJI: J245.550A
